Scheme illustrating the signaling pathway involved in the production of chemokines and cytokines induced by prostaglandin F2A (PGF2A)
PGF2α modulates the output of chemokines and pro-inflammatory cytokines in myometrial cells from term pregnant women through divergent signaling pathways. Chen Xu, et al. Mol Hum Reprod. 2015 Jul;21(7):603-614. PMC4487446, F7

Scheme illustrating the signaling pathway involved in the production of chemokines and cytokines induced by prostaglandin F2α (PGF2α). Prostaglandin F2α receptor (PTGFR) primary couples to Gq protein. PTGFR can activate phospholipase β (PLCβ), which catalyzes the hydrolysis of membrane phosphoinositol lipids and leads to the release of inositol-1, 4, 5-triphosphate (IP3) and diacylglycerol (DAG), which subsequently activate protein kinase C (PKC) and trigger the release of Ca2+ from endoplasmic reticulum (ER). PKC then activates phosphatidylinositol-4,5-bisphosphate 3-kinase (PI3K), extracellular signal receptor kinase (ERK), P38 and nuclear factor-kappa light-chain-enhancer of activated B cells (NFκB) signaling pathways. Ca2+ activates calcineurin/nuclear factor of activated T-cells (NFAT) pathway and eventually activates AP-1 signaling.

Candidate Homo sapiens genes, from OCR of the figure and alias matching: IL6, CCL2, CXCL8, IL1B
